Organism: Homo sapiens
Source: GPCRdb, functional category of intercellular communication
Parent category: receptor

Members (11):
- FZD1, FZD10, FZD2, FZD3, FZD4, FZD5, FZD6, FZD7, FZD8, FZD9, SMO

Category: class f frizzled protein frizzled